MNXR147955: S-Adenosyl-L-methionine:DNA-cytosine N-methyltransferase

Reaction: S-adenosyl-L-homocysteine (MNXM1102167) + DNA N4-methylcytosine (MNXM739899) = S-adenosyl-L-methionine (MNXM1363767) + DNA cytosine (MNXM726893)
Not balanced or not checked.
EC numbers: 2.1.1.113 (site-specific DNA-methyltransferase (cytosine-N(4)-specific))

The same reaction in each source database:
- ModelSEED rxn06293 (S-Adenosyl-L-methionine:DNA-cytosine N-methyltransferase; R03003): S-Adenosyl-L-methionine + DNA cytosine = S-Adenosyl-homocysteine + H+ + DNA N4-methylcytosine
